Ortholog: Rudiviridae holliday junction resolvase
KEGG ortholog K26527
Symbol: hjc
EC: 3.1.21.10

Functional classification:
  KEGG Orthology (KO) > Brite Hierarchies > Viral protein families > Viral proteins
  Enzymes > 3. Hydrolases > 3.1  Acting on ester bonds > 3.1.21  Endodeoxyribonucleases producing 5'-phosphomonoesters > 3.1.21.10  crossover junction endodeoxyribonuclease
  Viral proteins > dsDNA viruses > Rudiviridae

Cross-references:
  GO: 0008821

References:
  Birkenbihl RP et al. Holliday junction resolving enzymes of archaeal viruses SIRV1 and SIRV2. J Mol Biol 309:1067-76 (2001) doi:10.1006/jmbi.2001.4761
